nuciferine
Rattus norvegicus, Comparative Toxicogenomics Database, MeSH C008692

Nuciferine affects the expression of mRNA:
- Akr1b1, Cat, Cbs, Ckb, Gatm, Mpo, Pld1, Prdx6 (PMID 35894702)
- Nlrp3, Rela (PMID 38232541)

Nuciferine affects the expression of protein:
- Il1b, Tnf (PMID 35894702)
- Nlrp3 (PMID 38232541)

Nuciferine results in decreased expression of protein:
- Il1b, Il6, Tnf (PMID 38658097)

Nuciferine results in increased expression of mRNA:
- Foxp3, Il10 (PMID 38658097)

Nuciferine results in decreased expression of mRNA:
- Il17a, Rorc (PMID 38658097)

Nuciferine affects the secretion of protein:
- Il6, Tnf (PMID 38232541)

Nuciferine affects the phosphorylation of protein:
- Akt1 (PMID 38232541)

Nuciferine results in decreased activity of protein:
- Cyp1a2 (PMID 20609070)

Nuciferine binds to protein:
- Htr2a (PMID 23039820)

Interactions in context:
- [nuciferine co-treated with Dietary Fats] results in decreased expression of ABCB11 mRNA (PMID 36106619)
- nuciferine inhibits the reaction [Fructose results in increased expression of ACACA mRNA] (PMID 37186242)
- nuciferine inhibits the reaction [Streptozocin results in increased expression of ACACA mRNA] (PMID 33817209)
- nuciferine inhibits the reaction [Streptozocin results in decreased expression of ACACB mRNA] (PMID 33817209)
- nuciferine inhibits the reaction [Alloxan results in increased activity of ACHE protein] (PMID 36297317)
- nuciferine inhibits the reaction [Fructose results in decreased expression of ACOX1 mRNA] (PMID 37186242)
- nuciferine inhibits the reaction [Isoproterenol results in increased expression of ALPL protein] (PMID 33998037)
- nuciferine inhibits the reaction [Fructose results in increased phosphorylation of ASK1 protein] (PMID 37186242)
- nuciferine inhibits the reaction [Dietary Fats results in decreased expression of BAAT mRNA] (PMID 36106619)
- nuciferine inhibits the reaction [Isoproterenol results in increased expression of BAX mRNA] (PMID 33998037)
- nuciferine inhibits the reaction [Isoproterenol results in decreased expression of BCL2 mRNA] (PMID 33998037)
- nuciferine inhibits the reaction [Fructose results in decreased expression of CARD6 protein] (PMID 37186242)
- nuciferine inhibits the reaction [Isoproterenol results in increased expression of CASP3 mRNA] (PMID 33998037)
- nuciferine inhibits the reaction [Isoproterenol results in increased expression of CASP9 mRNA] (PMID 33998037)
- nuciferine inhibits the reaction [Alloxan results in decreased activity of CAT protein] (PMID 36297317)
- nuciferine inhibits the reaction [Freund's Adjuvant results in decreased activity of CAT protein] (PMID 39182545)
- nuciferine inhibits the reaction [Isoproterenol results in decreased expression of CAT protein] (PMID 33998037)
- nuciferine inhibits the reaction [Isoproterenol results in increased expression of CKB protein] (PMID 33998037)
- CYP1A2 protein results in increased metabolism of and results in decreased abundance of nuciferine (PMID 20609070)
- nuciferine inhibits the reaction [CYP1A2 protein results in increased metabolism of and results in decreased abundance of nuciferine] (PMID 20609070)
- [Dietary Fats co-treated with nuciferine] results in increased expression of CYP27A1 mRNA (PMID 36106619)
- nuciferine inhibits the reaction [Dietary Fats results in increased expression of CYP27A1 protein] (PMID 36106619)
- nuciferine inhibits the reaction [[Dietary Sucrose co-treated with lard] results in increased expression of CYP2E1 mRNA] (PMID 32581811)
- nuciferine inhibits the reaction [[Dietary Sucrose co-treated with lard] results in increased expression of CYP3A4 mRNA] (PMID 32581811)
- nuciferine promotes the reaction [Dietary Fats results in increased expression of CYP7A1 mRNA] (PMID 36106619)
- nuciferine promotes the reaction [Dietary Fats results in increased expression of CYP7A1 protein] (PMID 36106619)
- [nuciferine co-treated with Dietary Fats] results in increased expression of CYP7B1 mRNA (PMID 36106619)
- nuciferine promotes the reaction [Dietary Fats results in increased expression of CYP7B1 mRNA] (PMID 36106619)
- nuciferine inhibits the reaction [Dietary Fats results in increased expression of FABP6 mRNA] (PMID 36106619)
- nuciferine inhibits the reaction [[Dietary Sucrose co-treated with lard] results in increased expression of FADS2 mRNA] (PMID 32581811)
- nuciferine inhibits the reaction [Dietary Fats results in increased expression of FAS mRNA] (PMID 33262480)
- nuciferine inhibits the reaction [Fructose results in increased expression of FASN mRNA] (PMID 37186242)
- nuciferine inhibits the reaction [Streptozocin results in increased expression of FASN mRNA] (PMID 33817209)
- [nuciferine co-treated with Dietary Fats] results in increased expression of FGF15 mRNA (PMID 36106619)
- nuciferine inhibits the reaction [Dietary Fats results in increased expression of FGF15 mRNA] (PMID 36106619)
- nuciferine inhibits the reaction [Dietary Fats results in increased expression of FGFR4 mRNA] (PMID 36106619)
- nuciferine inhibits the reaction [Dietary Fats results in increased expression of FGFR4 protein] (PMID 36106619)
- nuciferine inhibits the reaction [Isoproterenol results in increased expression of GOT1 protein] (PMID 33998037)
- nuciferine inhibits the reaction [Isoproterenol results in increased expression of GPT protein] (PMID 33998037)
- nuciferine inhibits the reaction [[Dietary Sucrose co-treated with lard] results in increased activity of GPX1 protein] (PMID 32581811)
- nuciferine inhibits the reaction [Freund's Adjuvant results in decreased expression of IL10 protein] (PMID 39182545)
- nuciferine inhibits the reaction [[Dietary Sucrose co-treated with lard] results in increased expression of IL1B mRNA] (PMID 32581811)
- nuciferine inhibits the reaction [[Dietary Sucrose co-treated with lard] results in increased secretion of IL1B protein] (PMID 32581811)
- nuciferine inhibits the reaction [Freund's Adjuvant results in increased expression of IL1B protein] (PMID 39182545)
- nuciferine inhibits the reaction [[Dietary Sucrose co-treated with lard] results in increased expression of IL6 mRNA] (PMID 32581811)
- nuciferine inhibits the reaction [[Dietary Sucrose co-treated with lard] results in increased secretion of IL6 protein] (PMID 32581811)
- nuciferine inhibits the reaction [[Dietary Sucrose co-treated with lard] results in decreased expression of LCAT mRNA] (PMID 32581811)
- nuciferine inhibits the reaction [Freund's Adjuvant results in increased phosphorylation of MAPK1 protein] (PMID 39182545)
- nuciferine inhibits the reaction [Freund's Adjuvant results in increased phosphorylation of MAPK3 protein] (PMID 39182545)
- nuciferine inhibits the reaction [Fructose results in increased phosphorylation of MAPK8 protein] (PMID 37186242)
- nuciferine inhibits the reaction [Fructose results in increased phosphorylation of MAPK9 protein] (PMID 37186242)
- nuciferine inhibits the reaction [Fructose results in increased expression of MIB2 mRNA] (PMID 37186242)
- nuciferine inhibits the reaction [Fructose results in increased expression of MIB2 protein] (PMID 37186242)
- nuciferine inhibits the reaction [Freund's Adjuvant results in increased activity of MPO protein] (PMID 39182545)
- nuciferine inhibits the reaction [Freund's Adjuvant results in increased phosphorylation of NFKBIA protein] (PMID 39182545)
- nuciferine inhibits the reaction [Freund's Adjuvant results in increased expression of NOS2 protein] (PMID 39182545)
- [nuciferine co-treated with Dietary Fats] results in decreased expression of NR0B2 mRNA (PMID 36106619)
- nuciferine inhibits the reaction [Streptozocin results in increased expression of NR1H3 mRNA] (PMID 33817209)
- nuciferine inhibits the reaction [Dietary Fats results in increased expression of NR1H4 mRNA] (PMID 36106619)
- nuciferine inhibits the reaction [Dietary Fats results in increased expression of NR1H4 protein] (PMID 36106619)
- nuciferine inhibits the reaction [[Dietary Sucrose co-treated with lard] results in decreased expression of PEMT mRNA] (PMID 32581811)
- nuciferine inhibits the reaction [[Dietary Sucrose co-treated with lard] results in increased expression of PLA2G2A mRNA] (PMID 32581811)
- nuciferine inhibits the reaction [Fructose results in decreased expression of PPARA mRNA] (PMID 37186242)
- nuciferine inhibits the reaction [Dietary Fats results in increased expression of PPARG mRNA] (PMID 33262480)
- nuciferine inhibits the reaction [[Dietary Sucrose co-treated with lard] results in increased expression of PTDSS2 mRNA] (PMID 32581811)
- nuciferine inhibits the reaction [Freund's Adjuvant results in increased expression of PTGS2 protein] (PMID 39182545)
- nuciferine affects the expression of and affects the phosphorylation of RELA protein (PMID 38232541)
- nuciferine inhibits the reaction [Freund's Adjuvant results in increased phosphorylation of RELA protein] (PMID 39182545)
- nuciferine inhibits the reaction [Streptozocin results in increased expression of SCD mRNA] (PMID 33817209)
- [nuciferine co-treated with Dietary Fats] results in decreased expression of SLC10A1 mRNA (PMID 36106619)
- nuciferine inhibits the reaction [Dietary Fats results in increased expression of SLC10A2 mRNA] (PMID 36106619)
- nuciferine inhibits the reaction [Dietary Fats results in increased expression of SLC10A2 protein] (PMID 36106619)
- [nuciferine co-treated with Dietary Fats] results in increased expression of SLC27A5 mRNA (PMID 36106619)
- nuciferine inhibits the reaction [Dietary Fats results in increased expression of SLC51A mRNA] (PMID 36106619)
- nuciferine inhibits the reaction [Dietary Fats results in increased expression of SLC51B mRNA] (PMID 36106619)
- nuciferine inhibits the reaction [Isoproterenol results in decreased expression of SOD1 protein] (PMID 33998037)
- nuciferine inhibits the reaction [Dietary Fats results in increased expression of SREBF1 mRNA] (PMID 33262480)
- nuciferine inhibits the reaction [Fructose results in increased expression of SREBF1 mRNA] (PMID 37186242)
- nuciferine inhibits the reaction [Fructose results in increased expression of SREBF1 protein] (PMID 37186242)
- nuciferine inhibits the reaction [Streptozocin results in increased expression of SREBF1 mRNA] (PMID 33817209)
- nuciferine inhibits the reaction [Freund's Adjuvant results in increased expression of TLR4 protein] (PMID 39182545)
- nuciferine inhibits the reaction [[Dietary Sucrose co-treated with lard] results in increased expression of TNF mRNA] (PMID 32581811)
- nuciferine inhibits the reaction [[Dietary Sucrose co-treated with lard] results in increased secretion of TNF protein] (PMID 32581811)
- nuciferine inhibits the reaction [Freund's Adjuvant results in increased expression of TNF protein] (PMID 39182545)

Effects on cell and tissue processes:
- nuciferine inhibits the reaction [Dietary Fats results in increased adipose tissue development], in Epididymis, Adipose Tissue (PMID 33262480)
- nuciferine inhibits the reaction [[[Dietary Sucrose co-treated with lard] affects alpha-linolenic acid metabolic process] which results in decreased abundance of alpha-Linolenic Acid], in Serum (PMID 32581811)
- nuciferine inhibits the reaction [Dietary Fats results in decreased bile acid conjugation], in Colon (PMID 36106619)
- nuciferine inhibits the reaction [Isoproterenol results in decreased cholesterol homeostasis], in Blood, Serum (PMID 33998037)
- nuciferine inhibits the reaction [[Streptozocin affects cholesterol metabolic process] which results in increased abundance of Cholesterol], in Plasma (PMID 33817209)
- nuciferine inhibits the reaction [[Streptozocin affects cholesterol metabolic process] which results in increased abundance of Cholesterol], in Liver (PMID 33817209)
- nuciferine affects cognition, in Brain (PMID 38232541)
- nuciferine inhibits the reaction [Streptozocin affects drinking behavior] (PMID 33817209)
- nuciferine inhibits the reaction [[Streptozocin affects fatty acid metabolic process] which results in increased abundance of Fatty Acids, Nonesterified], in Plasma (PMID 33817209)
- nuciferine inhibits the reaction [[Streptozocin affects fatty acid metabolic process] which results in increased abundance of Fatty Acids, Nonesterified], in Liver (PMID 33817209)
- nuciferine inhibits the reaction [Streptozocin affects feeding behavior] (PMID 33817209)
- nuciferine inhibits the reaction [[Alloxan affects glucose homeostasis] which results in increased abundance of Glucose], in Blood (PMID 36297317)
- nuciferine inhibits the reaction [[Alloxan affects glutathione metabolic process] which results in decreased abundance of Glutathione], in Serum (PMID 36297317)
- nuciferine inhibits the reaction [[[Dietary Sucrose co-treated with lard] affects glycerophospholipid metabolic process] which results in decreased abundance of Phosphatidylcholines], in Serum (PMID 32581811)
- nuciferine inhibits the reaction [Dietary Fats affects host-mediated regulation of intestinal microbiota composition], in Feces (PMID 33262480)
- nuciferine inhibits the reaction [Isoproterenol results in increased lactate dehydrogenase activity], in Blood, Serum (PMID 33998037)
- nuciferine inhibits the reaction [[[Dietary Sucrose co-treated with lard] affects linoleic acid metabolic process] which results in decreased abundance of 8,11,14-Eicosatrienoic Acid], in Serum (PMID 32581811)
- nuciferine inhibits the reaction [[[Dietary Sucrose co-treated with lard] affects linoleic acid metabolic process] which results in decreased abundance of 9,11-linoleic acid], in Serum (PMID 32581811)
- nuciferine inhibits the reaction [Streptozocin results in increased lipid droplet formation], in Hepatocytes (PMID 33817209)
- nuciferine inhibits the reaction [[Alloxan results in increased membrane lipid catabolic process] which results in increased abundance of Thiobarbituric Acid Reactive Substances], in Blood (PMID 36297317)
- nuciferine inhibits the reaction [[Freund's Adjuvant results in increased membrane lipid catabolic process] which results in increased abundance of Malondialdehyde], in Foot (PMID 39182545)
- nuciferine inhibits the reaction [[Freund's Adjuvant results in increased membrane lipid catabolic process] which results in increased abundance of Malondialdehyde], in Serum (PMID 39182545)
- nuciferine inhibits the reaction [[[Dietary Sucrose co-treated with lard] affects metabolic process] which results in decreased abundance of Eicosapentaenoic Acid], in Serum (PMID 32581811)
- nuciferine inhibits the reaction [[[Dietary Sucrose co-treated with lard] affects metabolic process] which results in increased abundance of 12-Hydroxy-5,8,10,14-eicosatetraenoic Acid], in Serum (PMID 32581811)
- nuciferine inhibits the reaction [[[Dietary Sucrose co-treated with lard] affects metabolic process] which results in increased abundance of 2-hydroxycinnamic acid], in Serum (PMID 32581811)
- nuciferine inhibits the reaction [[[Dietary Sucrose co-treated with lard] affects metabolic process] which results in increased abundance of alpha-nicotyrine], in Serum (PMID 32581811)
- nuciferine inhibits the reaction [[[Dietary Sucrose co-treated with lard] affects metabolic process] which results in increased abundance of cinnamic acid], in Serum (PMID 32581811)
- nuciferine inhibits the reaction [[[Dietary Sucrose co-treated with lard] affects metabolic process] which results in increased abundance of Isoleucine], in Serum (PMID 32581811)
- nuciferine inhibits the reaction [[[Dietary Sucrose co-treated with lard] affects metabolic process] which results in increased abundance of lacto-N-neotetraose], in Serum (PMID 32581811)
- nuciferine inhibits the reaction [[[Dietary Sucrose co-treated with lard] affects metabolic process] which results in increased abundance of Leucine], in Serum (PMID 32581811)
- nuciferine inhibits the reaction [[[Dietary Sucrose co-treated with lard] affects metabolic process] which results in increased abundance of Tryptophan], in Serum (PMID 32581811)
- nuciferine inhibits the reaction [[[Dietary Sucrose co-treated with lard] affects metabolic process] which results in increased abundance of Valine], in Serum (PMID 32581811)
- nuciferine affects motor behavior (PMID 38232541)
- nuciferine results in increased negative regulation of calcium ion import, in Mesenteric Arteries, Muscle, Smooth, Vascular, Myocytes, Smooth Muscle (PMID 25409881)
- nuciferine inhibits the reaction [Alloxan results in increased negative regulation of glutathione peroxidase activity], in Serum (PMID 36297317)
- nuciferine inhibits the reaction [Alloxan results in increased negative regulation of superoxide dismutase activity], in Blood (PMID 36297317)
- nuciferine inhibits the reaction [Freund's Adjuvant results in increased negative regulation of superoxide dismutase activity], in Foot (PMID 39182545)
- nuciferine inhibits the reaction [[Dietary Sucrose co-treated with lard] results in increased positive regulation of glutathione peroxidase activity], in Liver (PMID 32581811)
- nuciferine inhibits the reaction [Isoproterenol results in increased positive regulation of inflammatory response], in Heart, Liver (PMID 33998037)
- nuciferine results in increased positive regulation of insulin secretion involved in cellular response to glucose stimulus, in Pancreas, Islets of Langerhans, Cell Line, Tumor (PMID 22633982)
- nuciferine inhibits the reaction [Fructose results in increased positive regulation of lipid biosynthetic process], in Liver (PMID 37186242)
- nuciferine inhibits the reaction [Fructose results in increased positive regulation of lipid biosynthetic process], in Liver, Cell Line (PMID 37186242)
- nuciferine inhibits the reaction [Isoproterenol results in increased positive regulation of lipid catabolic process], in Blood, Serum (PMID 33998037)
- nuciferine inhibits the reaction [Isoproterenol results in increased positive regulation of reactive oxygen species biosynthetic process], in Blood, Serum (PMID 33998037)
- 1H-(1,2,4)oxadiazolo(4,3-a)quinoxalin-1-one inhibits the reaction [nuciferine inhibits the reaction [Phenylephrine results in increased positive regulation of smooth muscle contraction]], in Mesenteric Arteries, Muscle, Smooth, Vascular (PMID 25409881)
- NG-Nitroarginine Methyl Ester inhibits the reaction [nuciferine inhibits the reaction [Phenylephrine results in increased positive regulation of smooth muscle contraction]], in Mesenteric Arteries, Muscle, Smooth, Vascular (PMID 25409881)
- nuciferine inhibits the reaction [Phenylephrine results in increased positive regulation of smooth muscle contraction], in Mesenteric Arteries, Muscle, Smooth, Vascular (PMID 25409881)
- nuciferine inhibits the reaction [[Dietary Sucrose co-treated with lard] results in increased positive regulation of superoxide dismutase activity], in Liver (PMID 32581811)
- nuciferine inhibits the reaction [Fructose results in increased positive regulation of triglyceride biosynthetic process], in Liver, Cell Line (PMID 37186242)
- nuciferine inhibits the reaction [Isoproterenol results in increased positive regulation of triglyceride biosynthetic process], in Blood, Serum (PMID 33998037)
- nuciferine inhibits the reaction [[[Dietary Sucrose co-treated with lard] affects proline metabolic process] which results in increased abundance of Proline], in Serum (PMID 32581811)
- nuciferine affects regulation of apoptotic process, in PC12 Cells (PMID 38232541)
- nuciferine affects regulation of bile acid metabolic process, in Blood, Serum, Liver, Feces (PMID 36106619)
- nuciferine affects the reaction [Dietary Fats affects regulation of bile acid metabolic process], in Blood, Serum, Liver, Feces (PMID 36106619)
- nuciferine inhibits the reaction [[Dietary Fats affects regulation of lipid metabolic process] which results in increased abundance of Cholesterol], in Serum (PMID 33262480)
- nuciferine inhibits the reaction [[Dietary Fats affects regulation of lipid metabolic process] which results in increased abundance of Cholesterol, LDL], in Serum (PMID 33262480)
- nuciferine inhibits the reaction [[Dietary Fats affects regulation of lipid metabolic process] which results in increased abundance of Triglycerides], in Serum (PMID 33262480)
- nuciferine inhibits the reaction [[[Dietary Sucrose co-treated with lard] affects regulation of lipid metabolic process] which results in increased abundance of Cholesterol], in Serum (PMID 32581811)
- nuciferine inhibits the reaction [[[Dietary Sucrose co-treated with lard] affects regulation of lipid metabolic process] which results in increased abundance of Cholesterol, LDL], in Serum (PMID 32581811)
- nuciferine inhibits the reaction [[[Dietary Sucrose co-treated with lard] affects regulation of lipid metabolic process] which results in increased abundance of Triglycerides], in Serum (PMID 32581811)
- [nuciferine affects response to oxidative stress] which affects the abundance of Malondialdehyde, in Brain (PMID 35894702)
- nuciferine inhibits the reaction [[[Dietary Sucrose co-treated with lard] affects response to oxidative stress] which results in increased abundance of Malondialdehyde], in Liver (PMID 32581811)
- nuciferine affects superoxide dismutase activity, in Brain (PMID 35894702)
- nuciferine inhibits the reaction [[Streptozocin affects triglyceride metabolic process] which results in increased abundance of Triglycerides], in Plasma (PMID 33817209)
- nuciferine inhibits the reaction [[Streptozocin affects triglyceride metabolic process] which results in increased abundance of Triglycerides], in Liver (PMID 33817209)
- nuciferine inhibits the reaction [Streptozocin results in increased vacuole organization], in Liver (PMID 33817209)
